APBA3
Organism: Homo sapiens
Identifier: O96018
Protein name: Amyloid-beta A4 precursor protein-binding family A member 3

Regulation collected from pathway and interaction resources:
1. HIF1AN (Hypoxia-inducible factor 1-alpha inhibitor) inhibits APBA3 [BioGRID, HINT, IntAct, Wang; PMID 24867948, 19726677, 26948053, 29426014, 33961781]
2. BCR (Breakpoint cluster region protein) acts on APBA3 [DOMINO, HPRD, IntAct, PhosphoPoint, SPIKE; PMID 15494376]
3. EGFR (Epidermal growth factor receptor) acts on APBA3 [DOMINO, PhosphoPoint, SPIKE; PMID 16273093]
4. MTOR (Serine/threonine-protein kinase mTOR) acts on APBA3 [PhosphoSite, iPTMnet; PMID 24164895]
5. HIF1A (Hypoxia-inducible factor 1-alpha) regulates transcription of APBA3 [HTRIdb; PMID 19828020]
6. Phosphorylation at Thr5 by MTOR [PhosphoSite]
7. Phosphorylation at Ser7 by MTOR [PhosphoSite]
8. Binding partners, no direction known: APLP2 [HINT, IntAct; PMID 26948053, 33961781]; APP [HINT, HPRD, IntAct, Lit-BM-17, MPPI; PMID 10049767, 12196555, 33961781, 32814053]; AZI2 [HINT, InnateDB; PMID 21903422, 33961781]; NECAB3 [HINT, IntAct; PMID 26948053, 33961781]

Intercellular roles and location: intracellular